Reaction: DNA + NAD+ <-> Nicotinamide nucleotide + AMP + DNA (SABIO-RK)

Mycobacterium tuberculosis: enzyme (EC 6.5.1.2).
  - DNA + NAD+ => Nicotinamide nucleotide + AMP + DNA; rate law Michaelis-Menten; recombinant; pH 7.5, 37 °C; concentration(NAD+) 0 to 1e-05 M, concentration(unknown compound) 5.33e-05 mg/ml, Km(NAD+) 1.3e-06 M, concentration(Mg2+) 0.005 M, kcat 0.07167 s^-1, concentration(DNA) 6.67e-08 M